Metabolic Reprogramming and Immune Evasion in Nasopharyngeal Carcinoma
Metabolic Reprogramming and Immune Evasion in Nasopharyngeal Carcinoma. Huimei Huang, et al. Front Immunol. 2021;12:680955. PMC8458828, F6

Effects of metabolites derived from tumor cells on immune cells and nutritional competition between cancer cells and immune cells. Tumor cells have competitive advantages over glutamine and glucose. Tumor cells produce a lot of lactate, which is transported to extracellular environment. High concentration of lactate hinders transfer of lactate from T cells and interferes with metabolism and function of T cells. Lactate damages dendritic cells and inhibits monocyte migration and cytokine release. Lactate inhibits the effect of TNF. In tumor microenvironment, tryptophan is decreased, while kynurenine and tryptophan is increased. IDO is highly expressed in tumor cells and catalyzes tryptophan degradation. Tryptophan is metabolized to produce kynurenine, which promotes the differentiation of CD4 + T cells into Treg cells by activating kynurenine AHR signal axis. IDO also activates Treg cells to up-regulate the expression of PD-L1 and inhibited the proliferation of T cells through PD-1/PD-L1 pathway. M1-TAM decreases but M2- TAM increases. Lactate and MAGL induced M2 like polarization of TAMs. In addition, hyaluronic acid is increased in matrix, and Treg cells are highly expressed. TNF: tumor necrosis factor, IDO: indoleamine 2,3-dioxygenase, AHR pathway: kynurenine aryl hydrocarbon receptor signal axis, TAM: tumor-associated macrophage, M1-TAM: M1 type tumor-associated macrophage, M2-TAM: M2 type tumor-associated macrophage.

Possible Homo sapiens genes, matched automatically to the figure's text: AHR, TNF, TAM
Possible Mus musculus genes, matched automatically to the figure's text: Ahr, Pd, Tnf
